Diels–Alder Biosynthetic Pathway to (+)-Cycloillicinone/(−)-Illicarborene (1)
Enantioselective para-Claisen Rearrangement for the Synthesis of Illicium-Derived Prenylated Phenylpropanoids. Joshua A. Homer, et al. Org Lett. 2021 May 7;23(9):3248-3252. PMC8155563, SF1
